NADH-quinone oxidoreductase subunit C/D
KEGG ortholog K13378
Symbol: nuoCD
EC: 7.1.1.2

Reactions catalysed
- Ubiquinone + NADH + H+ + 4 H+ <=> Ubiquinol + NAD+ + 4 H+ (R11945)

Pathways
- Oxidative phosphorylation (map00190)
- Metabolic pathways (map01100)

Modules
- NADH:quinone oxidoreductase, prokaryotes (M00144)

Functional classification
- Enzymes > 7. Translocases > 7.1  Catalysing the translocation of protons > 7.1.1  Linked to oxidoreductase reactions > 7.1.1.2  NADH:ubiquinone reductase (H+-translocating)

Genes in model organisms
- Escherichia coli K-12 MG1655: nuoC
- Pseudomonas aeruginosa PAO1: nuoD

Cross-references
- COG: COG0649 COG0852
- GO: 0008137
- TC: 3.D.1

References
- Bongaerts J et al. Transcriptional regulation of the proton translocating NADH dehydrogenase genes (nuoA-N) of Escherichia coli by electron acceptors, electron donors and gene regulators. Mol Microbiol 16:521-34 (1995) PMID:7565112
- Weidner U et al. The gene locus of the proton-translocating NADH: ubiquinone oxidoreductase in Escherichia coli. Organization of the 14 genes and relationship between the derived proteins and subunits of mitochondrial complex I. J Mol Biol 233:109-22 (1993) PMID:7690854
